OptFlux repository model iMA871: Phenylalanine/phenylacetate degradation
Organism: an organism that the file does not name
14 reactions and 4 genes.

reaction | equation | compartment | EC | gene rule | PMID
220: Phenylpyruvate decarboxylase | Phenylpyruvate -> Phenylacetaldehyde_C8H8O + CO2_CO2 | cytoplasm | 4.1.1.43 | - | -
221: Phenylacetaldehyde dehydrogenase | H2O_H2O + NAD(+)_C21H27N7O14P2 + Phenylacetaldehyde_C8H8O <-> NADH_C21H29N7O14P2 + Phenylacetate_C8H8O2 | cytoplasm | 1.2.1.39 | g175251 | -
232: 4-hydroxybenzaldehyde dehydrogenase | H2O_H2O + NAD(+)_C21H27N7O14P2 + 4-hydroxybenzaldehyde_C7H6O2 <-> NADH_C21H29N7O14P2 + 4-hydroxybenzoic acid | cytoplasm | - | - | -
233: 4-hydroxybenzoate 3-hydroxylase | Oxygen_O2 + NADPH_C21H30N7O17P3 + 4-hydroxybenzoic acid <-> H2O_H2O + NADP(+)_C21H28N7O17P3 + Protocatechuate | cytoplasm | 1.14.13.33 | - | -
228: 4-hydroxyphenylacetic acid monoxygenase | 4-hydroxyphenylacetic acid + Oxygen_O2 + NADPH_C21H30N7O17P3 <-> H2O_H2O + 4-hydroxymandelate_C8H8O4 + NADP(+)_C21H28N7O17P3 | cytoplasm | - | - | -
230: 4-hydroxymandelate dehydrogenase | 4-hydroxymandelate_C8H8O4 + NAD(+)_C21H27N7O14P2 -> NADH_C21H29N7O14P2 + 4-hydroxybenzoylformic acid | cytoplasm | - | - | -
231: 4-hydroxybenzoylformic acid decarboxylase | 4-hydroxybenzoylformic acid -> 4-hydroxybenzaldehyde_C7H6O2 + CO2_CO2 | cytoplasm | - | - | -
229: 4-hydroxymandelate dehydrogenase | 4-hydroxymandelate_C8H8O4 + NADP(+)_C21H28N7O17P3 -> 4-hydroxybenzoylformic acid + NADPH_C21H30N7O17P3 | cytoplasm | - | - | -
227: Phenylacetate hydroxylase | Oxygen_O2 + Phenylacetate_C8H8O2 + NADPH_C21H30N7O17P3 -> H2O_H2O + 4-hydroxyphenylacetic acid + NADP(+)_C21H28N7O17P3 | cytoplasm | - | - | -
226: Fumarylacetoacetase | H2O_H2O + 4-Fumarylacetoacetate_C8H8O6 -> Fumarate_C4H4O4 + Acetoacetate_C4H6O3 | cytoplasm | 3.7.1.2 | g37286 | -
223: 2-Phenylacetate 5-hydroxylase | Oxygen_O2 + NADPH_C21H30N7O17P3 + 2-hydroxyphenylacetic acid -> H2O_H2O + Homogentisate_C8H8O4 + NADP(+)_C21H28N7O17P3 | cytoplasm | - | - | -
224: Homogentisate oxygenase | Oxygen_O2 + Homogentisate_C8H8O4 <-> maleylacetoacetate | cytoplasm | 1.13.11.5 | g178499 | -
225: Maleylacetoacetate isomerase | maleylacetoacetate <-> 4-Fumarylacetoacetate_C8H8O6 | cytoplasm | 5.2.1.2 | g180792 | -
222: Phenylacetate 2-hydroxylase | Oxygen_O2 + Phenylacetate_C8H8O2 + NADPH_C21H30N7O17P3 -> H2O_H2O + NADP(+)_C21H28N7O17P3 + 2-hydroxyphenylacetic acid | cytoplasm | - | - | -